# fatty acid:oxygen 2-oxidoreductase [(2R)-2-hydroperoxyfatty acid-forming]
KEGG reaction R12771

## Equation
Fatty acid + Oxygen <=> (2R)-2-Hydroperoxyfatty acid

## Compounds
  Oxygen (C00007, O2)
  Fatty acid (C00162, CHO2R)
  (2R)-2-Hydroperoxyfatty acid (C22387, C2H3O4R)

## Enzymes
  fatty acid alpha-dioxygenase (EC 1.13.11.92)

## Cross-references
  RHEA: 63511
